MNXR170424: reaction in the MetaNetX namespace

Reaction: (3R)-hydroxypentanoyl-[ACP] + NADP(+) = 3-oxopentanoyl-[ACP] + NADPH
Not balanced or not checked.
Compounds:
- (3R)-hydroxypentanoyl-[ACP] (MNXM1090824; rheaG:14091)
- NADP(+) (MNXM5; chebi:58349), C21H25N7O17P3, charge -3, SMILES NC(=O)C1=CC=C[N+]([C@@H]2O[C@H](COP(=O)([O-])OP(=O)([O-])OC[C@H]3O[C@@H](N4C=NC5=C4N=CN=C5N)[C@H](OP(=O)([O-])[O-])[C@@H]3O)[C@@H](O)[C@H]2O)=C1
- 3-oxopentanoyl-[ACP] (MNXM1091340; rheaG:9939)
- NADPH (MNXM738702; chebi:57783), C21H26N7O17P3, charge -4, SMILES NC(=O)C1=CN([C@@H]2O[C@H](COP(=O)([O-])OP(=O)([O-])OC[C@H]3O[C@@H](N4C=NC5=C4N=CN=C5N)[C@H](OP(=O)([O-])[O-])[C@@H]3O)[C@@H](O)[C@H]2O)C=CC1

The same reaction in each source database:
- Rhea 55100: 3-oxopentanoyl-[ACP] + NADPH + H(+) = (3R)-hydroxypentanoyl-[ACP] + NADP(+)
